edelfosine
Mus musculus, Comparative Toxicogenomics Database, MeSH C026659

Interactions in context:
- edelfosine inhibits the reaction [LEP protein results in increased transport of Calcium] (PMID 20107083)

Effects on cell and tissue processes:
- [Vitamin E co-treated with edelfosine] inhibits the reaction [[Ferrous Compounds co-treated with Ascorbic Acid] results in increased membrane lipid catabolic process], in Blood Cells, Lymphocytes, Cell Line, Tumor (PMID 8900400)
